# SNARE interactions in vesicular transport - Homo sapiens (human)
KEGG pathway hsa04130
Organism: Homo sapiens (human) (Eukaryotes > Animals > Mammals > Primates)
Class: Genetic Information Processing > Folding, sorting and degradation

## Interactions and regulation
VAMP1/VAMP2/VAMP3 activates the complex of SNAP23 + STX1B group (STX1B, STX2, STX1A, STX3, STX4).
VAMP4 activates the complex of SNAP23 + STX1B group.
VAMP4 activates the complex of STX16 + STX6 + VTI1B/VTI1A.
YKT6 activates the complex of VTI1B/VTI1A + STX8 + STX7.
BET1/BET1L activates the complex of SEC22B + GOSR2 + STX5.
SEC22B activates the complex of BNIP1 + USE1 + STX18.

## Genes
STX6 (10228): syntaxin 6 [K08498]
BET1 (10282): Bet1 golgi vesicular membrane trafficking protein [K08504]
VTI1B (10490): vesicle transport through interaction with t-SNAREs 1B [K08493]
YKT6 (10652): YKT6 vesicular SNARE protein [K08516]
VAMP5 (10791): vesicle associated membrane protein 5 [K08514]
STX1B (112755): syntaxin 1B [K08486]
VTI1A (143187): vesicle transport through interaction with t-SNAREs 1A [K08493]
STX2 (2054): syntaxin 2 [K08486]
STX19 (415117): syntaxin 19 [K08487]
BET1L (51272): Bet1 golgi vesicular membrane trafficking protein like [K08504]
STX18 (53407): syntaxin 18 [K08492]
STX17 (55014): syntaxin 17 [K08491]
USE1 (55850): unconventional SNARE in the ER 1 [K08507]
BNIP1 (662): BCL2 interacting protein 1 [K08497]
STX1A (6804): syntaxin 1A [K04560]
STX3 (6809): syntaxin 3 [K08486]
STX4 (6810): syntaxin 4 [K13502]
STX5 (6811): syntaxin 5 [K08490]
VAMP1 (6843): vesicle associated membrane protein 1 [K08510]
VAMP2 (6844): vesicle associated membrane protein 2 [K13504]
VAMP7 (6845): vesicle associated membrane protein 7 [K08515]
STX7 (8417): syntaxin 7 [K08488]
VAMP8 (8673): vesicle associated membrane protein 8 [K08512]
VAMP4 (8674): vesicle associated membrane protein 4 [K08513]
STX16 (8675): syntaxin 16 [K08489]
STX11 (8676): syntaxin 11 [K08487]
SNAP23 (8773): synaptosome associated protein 23 [K08508]
VAMP3 (9341): vesicle associated membrane protein 3 [K13505]
SNAP29 (9342): synaptosome associated protein 29 [K08509]
STX8 (9482): syntaxin 8 [K08501]
GOSR1 (9527): golgi SNAP receptor complex member 1 [K08495]
SEC22B (9554): SEC22 homolog B, vesicle trafficking protein [K08517]
GOSR2 (9570): golgi SNAP receptor complex member 2 [K08496]

## References
Yoshizawa AC et al. Extracting sequence motifs and the phylogenetic features of SNARE-dependent membrane traffic. Traffic 7:1104-18 (2006) doi:10.1111/j.1600-0854.2006.00451.x
Scales SJ et al. SNAREs contribute to the specificity of membrane fusion. Neuron 26:457-64 (2000) doi:10.1016/S0896-6273(00)81177-0
Teng FY et al. The syntaxins. Genome Biol 2:REVIEWS3012 (2001) doi:10.1186/gb-2001-2-11-reviews3012
Sanderfoot AA et al. The Arabidopsis genome. An abundance of soluble N-ethylmaleimide-sensitive factor adaptor protein receptors. Plant Physiol 124:1558-69 (2000) doi:10.1104/pp.124.4.1558
Uemura T et al. Systematic analysis of SNARE molecules in Arabidopsis: dissection of the post-Golgi network in plant cells. Cell Struct Funct 29:49-65 (2004) doi:10.1247/csf.29.49
Jahn R and Sudhof TC. Membrane fusion and exocytosis. Annu Rev Biochem 68:863-911 (1999) doi:10.1146/annurev.biochem.68.1.863
Pelham HR. SNAREs and the specificity of membrane fusion. Trends Cell Biol 11:99-101 (2001) doi:10.1016/S0962-8924(01)01929-8
Armstrong J. Membrane traffic between genomes. Genome Biol 1:REVIEWS104 (2000) doi:10.1186/gb-2000-1-1-reviews104
Bock JB et al. A genomic perspective on membrane compartment organization. Nature 409:839-41 (2001) doi:10.1038/35057024
Chen YA and Scheller RH. SNARE-mediated membrane fusion. Nat Rev Mol Cell Biol 2:98-106 (2001) doi:10.1038/35052017
Seron K et al. A yeast t-SNARE involved in endocytosis. Mol Biol Cell 9:2873-89 (1998) PMID:9763449
Sanderfoot AA and Raikhel NV. The specificity of vesicle trafficking: coat proteins and SNAREs. Plant Cell 11:629-42 (1999) doi:10.1105/tpc.11.4.629
Abeliovich H et al. Tlg2p, a yeast syntaxin homolog that resides on the Golgi and endocytic structures. J Biol Chem 273:11719-27 (1998) PMID:9565594
Advani RJ et al. Seven novel mammalian SNARE proteins localize to distinct membrane compartments. J Biol Chem 273:10317-24 (1998) PMID:9553086
Advani RJ et al. VAMP-7 mediates vesicular transport from endosomes to lysosomes. J Cell Biol 146:765-76 (1999) doi:10.1083/jcb.146.4.765
Burri L et al. A SNARE required for retrograde transport to the endoplasmic reticulum. Proc Natl Acad Sci U S A 100:9873-7 (2003) doi:10.1073/pnas.1734000100
Chao DS et al. SNARE membrane trafficking dynamics in vivo. J Cell Biol 144:869-81 (1999) doi:10.1083/jcb.144.5.869
Coe JG et al. A role for Tlg1p in the transport of proteins within the Golgi apparatus of Saccharomyces cerevisiae. Mol Biol Cell 10:2407-23 (1999) doi:10.1091/mbc.10.7.2407
Dilcher M et al. Genetic interactions with the yeast Q-SNARE VTI1 reveal novel functions for the R-SNARE YKT6. J Biol Chem 276:34537-44 (2001) doi:10.1074/jbc.M101551200
Dilcher M et al. Use1p is a yeast SNARE protein required for retrograde traffic to the ER. EMBO J 22:3664-74 (2003) doi:10.1093/emboj/cdg339
Fischer von Mollard G and Stevens TH. A human homolog can functionally replace the yeast vesicle-associated SNARE Vti1p in two vesicle transport pathways. J Biol Chem 273:2624-30 (1998) PMID:9446565
Fischer von Mollard G and Stevens TH. The Saccharomyces cerevisiae v-SNARE Vti1p is required for multiple membrane transport pathways to the vacuole. Mol Biol Cell 10:1719-32 (1999) doi:10.1091/mbc.10.6.1719
Galli T et al. A novel tetanus neurotoxin-insensitive vesicle-associated membrane protein in SNARE complexes of the apical plasma membrane of epithelial cells. Mol Biol Cell 9:1437-48 (1998) PMID:9614185
Gerrard SR et al. The yeast endosomal t-SNARE, Pep12p, functions in the absence of its transmembrane domain. Traffic 1:45-55 (2000) doi:10.1034/j.1600-0854.2000.010108.x
Gerst JE. SNAREs and SNARE regulators in membrane fusion and exocytosis. Cell Mol Life Sci 55:707-34 (1999) doi:10.1007/s000180050328
Gurunathan S et al. Yeast exocytic v-SNAREs confer endocytosis. Mol Biol Cell 11:3629-43 (2000) doi:10.1091/mbc.11.10.3629
Hatsuzawa K et al. Syntaxin 18, a SNAP receptor that functions in the endoplasmic reticulum, intermediate compartment, and cis-Golgi vesicle trafficking. J Biol Chem 275:13713-20 (2000) doi:10.1074/jbc.275.18.13713
Hay JC et al. Mammalian vesicle trafficking proteins of the endoplasmic reticulum and Golgi apparatus. J Biol Chem 271:5671-9 (1996) PMID:8621431
Hay JC et al. Localization, dynamics, and protein interactions reveal distinct roles for ER and Golgi SNAREs. J Cell Biol 141:1489-502 (1998) PMID:9647643
Holthuis JC et al. Two syntaxin homologues in the TGN/endosomal system of yeast. EMBO J 17:113-26 (1998) PMID:9427746
Holthuis JC et al. The syntaxin Tlg1p mediates trafficking of chitin synthase III to polarized growth sites in yeast. Mol Biol Cell 9:3383-97 (1998) PMID:9843576
Jahn R et al. Membrane fusion. Cell 112:519-33 (2003) doi:10.1016/S0092-8674(03)00112-0
Lafont F et al. Raft association of SNAP receptors acting in apical trafficking in Madin-Darby canine kidney cells. Proc Natl Acad Sci U S A 96:3734-8 (1999) doi:10.1073/pnas.96.7.3734
Lewis MJ et al. A novel SNARE complex implicated in vesicle fusion with the endoplasmic reticulum. EMBO J 16:3017-24 (1997) PMID:9214619
Low SH et al. The SNARE machinery is involved in apical plasma membrane trafficking in MDCK cells. J Cell Biol 141:1503-13 (1998) PMID:9647644
Low SH et al. Targeting of SNAP-23 and SNAP-25 in polarized epithelial cells. J Biol Chem 273:3422-30 (1998) PMID:9452464
Mostov K et al. Polarized epithelial membrane traffic: conservation and plasticity. Nat Cell Biol 5:287-93 (2003) doi:10.1038/ncb0403-287
Mostov KE et al. Membrane traffic in polarized epithelial cells. Curr Opin Cell Biol 12:483-90 (2000) doi:10.1016/S0955-0674(00)00120-4
Mullock BM et al. Syntaxin 7 is localized to late endosome compartments, associates with Vamp 8, and Is required for late endosome-lysosome fusion. Mol Biol Cell 11:3137-53 (2000) doi:10.1091/mbc.11.9.3137
Prekeris R et al. Syntaxin 13 mediates cycling of plasma membrane proteins via tubulovesicular recycling endosomes. J Cell Biol 143:957-71 (1998) PMID:9817754
Prekeris R et al. Differential roles of syntaxin 7 and syntaxin 8 in endosomal trafficking. Mol Biol Cell 10:3891-908 (1999) doi:10.1091/mbc.10.11.3891
Sanderfoot AA et al. A putative vacuolar cargo receptor partially colocalizes with AtPEP12p on a prevacuolar compartment in Arabidopsis roots. Proc Natl Acad Sci U S A 95:9920-5 (1998) PMID:9707576
Sanderfoot AA et al. Interactions between syntaxins identify at least five SNARE complexes within the Golgi/prevacuolar system of the Arabidopsis cell. Mol Biol Cell 12:3733-43 (2001) doi:10.1091/mbc.12.12.3733
Sanderfoot AA et al. The t-SNARE AtVAM3p resides on the prevacuolar compartment in Arabidopsis root cells. Plant Physiol 121:929-38 (1999) doi:10.1104/pp.121.3.929
Sanderfoot AA et al. Disruption of individual members of Arabidopsis syntaxin gene families indicates each has essential functions. Plant Cell 13:659-66 (2001) doi:10.1105/tpc.13.3.659
Sato MH et al. The AtVAM3 encodes a syntaxin-related molecule implicated in the vacuolar assembly in Arabidopsis thaliana. J Biol Chem 272:24530-5 (1997) PMID:9305917
Sato TK et al. Vam7p, a SNAP-25-like molecule, and Vam3p, a syntaxin homolog, function together in yeast vacuolar protein trafficking. Mol Cell Biol 18:5308-19 (1998) PMID:9710615
Spang A and Schekman R. Reconstitution of retrograde transport from the Golgi to the ER in vitro. J Cell Biol 143:589-99 (1998) PMID:9813082
Steegmaier M et al. Vesicle-associated membrane protein 4 is implicated in trans-Golgi network vesicle trafficking. Mol Biol Cell 10:1957-72 (1999) doi:10.1091/mbc.10.6.1957
Steegmaier M et al. SNARE protein trafficking in polarized MDCK cells. Traffic 1:553-60 (2000) doi:10.1034/j.1600-0854.2000.010705.x
Steegmaier M et al. Three novel proteins of the syntaxin/SNAP-25 family. J Biol Chem 273:34171-9 (1998) PMID:9852078
Subramaniam VN et al. Preferential association of syntaxin 8 with the early endosome. J Cell Sci 113 ( Pt 6):997-1008 (2000)
Tang BL et al. Syntaxin 12, a member of the syntaxin family localized to the endosome. J Biol Chem 273:6944-50 (1998) PMID:9507000
Ungermann C and Wickner W. Vam7p, a vacuolar SNAP-25 homolog, is required for SNARE complex integrity and vacuole docking and fusion. EMBO J 17:3269-76 (1998) PMID:9628864
Valdez AC et al. Syntaxin 11 is associated with SNAP-23 on late endosomes and the trans-Golgi network. J Cell Sci 112 ( Pt 6):845-54 (1999)
von Mollard GF et al. The yeast v-SNARE Vti1p mediates two vesicle transport pathways through interactions with the t-SNAREs Sed5p and Pep12p. J Cell Biol 137:1511-24 (1997) PMID:9199167
Wade N et al. Syntaxin 7 complexes with mouse Vps10p tail interactor 1b, syntaxin 6, vesicle-associated membrane protein (VAMP)8, and VAMP7 in b16 melanoma cells. J Biol Chem 276:19820-7 (2001) doi:10.1074/jbc.M010838200
Wendler F and Tooze S. Syntaxin 6: the promiscuous behaviour of a SNARE protein. Traffic 2:606-11 (2001) doi:10.1034/j.1600-0854.2001.20903.x
Wong SH et al. Endobrevin, a novel synaptobrevin/VAMP-like protein preferentially associated with the early endosome. Mol Biol Cell 9:1549-63 (1998) PMID:9614193
Xu D et al. Subunit structure of a mammalian ER/Golgi SNARE complex. J Biol Chem 275:39631-9 (2000) doi:10.1074/jbc.M007684200
Zhang T and Hong W. Ykt6 forms a SNARE complex with syntaxin 5, GS28, and Bet1 and participates in a late stage in endoplasmic reticulum-Golgi transport. J Biol Chem 276:27480-7 (2001) doi:10.1074/jbc.M102786200
Zheng H et al. NPSN11 is a cell plate-associated SNARE protein that interacts with the syntaxin KNOLLE. Plant Physiol 129:530-9 (2002) doi:10.1104/pp.003970
Zheng H et al. The plant vesicle-associated SNARE AtVTI1a likely mediates vesicle transport from the trans-Golgi network to the prevacuolar compartment. Mol Biol Cell 10:2251-64 (1999) doi:10.1091/mbc.10.7.2251
